thiamet G
Rattus norvegicus, Comparative Toxicogenomics Database, MeSH C572247

Thiamet G results in increased expression of protein:
- Atg5, Sqstm1 (PMID 37442287)

Interactions in context:
- thiamet G results in increased localization of and results in increased lipidation of MAP1LC3B protein (PMID 37442287)

Effects on cell and tissue processes:
- thiamet G inhibits the reaction [Swainsonine results in increased positive regulation of autophagy], in Kidney Tubules, Epithelial Cells, Cell Line (PMID 37442287)
- thiamet G results in increased positive regulation of protein O-linked glycosylation, in Kidney Tubules, Epithelial Cells, Cell Line (PMID 37442287)
